BasSR Two-Component Signal Transduction System

Organism: Escherichia coli K-12 MG1655
Source: EcoCyc 27.1

Identifier: PWY0-1482
Synonyms: PmrAB two-component system
Pathway class: Signal transduction pathways
Evidence: experimental
References: PMID 15659689, 12139617, 33411736, 34065855, 15322361, 15522865, 8282725

Summary:
In E. coli, two component systems (TCSs) sense and respond to changes in environmental conditions. Typically, a membrane associated sensor kinase autophosphorylates in response to an environmental signal. The sensor kinase then transfers a phosphoryl group to a response regulator (RR) which thus activated, effects a response. The majority of RRs in E. coli are transcription factors.

The BasSR two component system comprises BasS, the membrane associated sensor kinase and phosphoprotein phosphatase, and BasR, the cytoplasmic response regulator [PMID 8282725] (see also [PMID 15522865, 21811415]). BasSR is activated in response to high concentrations of external Fe(III) or mild acidity; in the presence of excess Fe(III), phosphorylated BasR acts as to induce transcription of the arn operon (arnBCADTEF) [PMID 15322361] whose products mediate the L-4-aminoarabinose (L-Ara4N) modification of lipid A. The potential BasR regulon includes genes which influence membrane structure and function, and regulators of stress response functions; in the presence of iron, BasSR activates transcription of eptA, arnB and csgD and represses transcription of yrbL [PMID 22442305]. Activation of BasSR (via growth in 200-500 µM FeSO4) results in increased synthesis of (arn dependent) L-Ara4N and (eptA dependent) phosphoethanolamine modified lipid A species with a near total loss of LpxT dependent 1-diphosphate lipid A modification [PMID 20384697] (see further [PMID 25605366]). In E. coli K-12, BasSR promotes resistance to polymyxin B in response to Fe(III) but not under low Mg2+ growth conditions (see polymyxin resistance) [PMID 15569938] (see further [PMID 21811415, 25605366]). BasSR directly activates transcription of the EmrD multidrug efflux pump, contributing to resistance to various antimicrobial compounds [PMID 32379525].

BasSR is homologous to the well-characterized PmrA/PmrB two-component system, a major regulator of LPS modification in Salmonella enterica (see [PMID 23799815]).

Reaction steps:
1. BasS-N-phospho-L-histidine [membrane] + DNA-binding transcriptional dual regulator BasR [in] => sensor histidine kinase BasS [membrane] + DNA-binding transcriptional dual regulator BasR-phosphorylated [in] (EC 2.7.99; BASR-RXN; location: inner membrane (sensu Gram-negative Bacteria))
   no enzyme is linked to this step in the database
2. DNA-binding transcriptional dual regulator BasR-phosphorylated + H2O => DNA-binding transcriptional dual regulator BasR + phosphate + H+ (EC 3.1.3; RXN0-7339; location: cytosol)
   enzyme: protein phosphoaspartate phosphatase, encoded by basS (b4112); evidence: experimental, PMID 21811415
3. ATP [in] + sensor histidine kinase BasS [membrane] => ADP [in] + BasS-N-phospho-L-histidine [membrane] (EC 2.7.13.3; BASS-RXN; location: inner membrane (sensu Gram-negative Bacteria))
   no enzyme is linked to this step in the database

Genes (2): basS, basR
